A drug group

Name of this drug group: Thioctic acid
KEGG drug group DG00146

## Members
- D00086  Thioctic acid (JAN)  <JP>
- D00048  Thioctic acid amide (JAN)

## Comment
- ATC code: A16AX01
